Pathway Compartmentalization in Peroxisome of Saccharomyces cerevisiae to Produce Versatile Medium Chain Fatty Alcohols
Pathway Compartmentalization in Peroxisome of Saccharomyces cerevisiae to Produce Versatile Medium Chain Fatty Alcohols. Jiayuan Sheng, et al. Sci Rep. 2016;6:26884. PMC4882508, F1

Fatty alcohols can be produced by expressing a fatty acyl-CoA reductase from Tyto alba (TaFAR). TaFAR was then introduced into matrix of peroxisome by tagging with PTS1 or PTS2 signals to convert shortened fatty acyl-CoAs to produce medium chain fatty alcohols. The peroxisomal membrane protein PEX5 and PEX7 was overexpressed to enhance the efficiency of cytosol TaFAR introduction. PEX3 and PEX19 were engineered to help the formation of peroxisomes. In addition, acetyl-CoA carboxylase (ACC1) and ATP-dependent citrate lyase (ACL) from Yarrowi lipolytica were overexpressed to enhance the supply of precursors in fatty acid synthesis.

Candidate Homo sapiens genes, from OCR of the figure and alias matching: PEX7, PEX5, C2, PEX19
